Organism: Enterobacteriales
Source: RegPrecise 3
Regulator type: Transcription factor
Regulation mode: activator
Genomes: Salmonella typhimurium LT2 (1 genes); Yersinia pestis KIM (1 genes); Photorhabdus luminescens subsp. laumondii TTO1 (1 genes); Klebsiella pneumoniae subsp. pneumoniae MGH 78578 (1 genes); Citrobacter koseri ATCC BAA-895 (1 genes); Serratia proteamaculans 568 (1 genes); Enterobacter sp. 638 (1 genes); Edwardsiella tarda EIB202 (1 genes); Escherichia coli str. K-12 substr. MG1655 (1 genes); Proteus mirabilis HI4320 (1 genes); Erwinia amylovora ATCC 49946 (1 genes)
Most common sites: ACTCTGGAGTCGACTCCAGAGT, ACTCTGGAGTTGGCTCCAAGGT, ACTCTGGAGTAGGCTCCAAAGT, ACTCTGGAGTTGACTCCAGGGT, ACTCTGGAGTCGACTCCAACGT, ACTCTGGACTCTACTCCAAGCT

Regulated gene orthologs, most conserved first:
- zntA (Lead, cadmium, zinc and mercury transporting ATPase (EC 3.6.3.3) (EC 3.6.3.5); Copper-translocating P-type ATPase (EC 3.6.3.4)): 11 of 11 genomes (STM3576, y0410, plu4108, KPN_03835, CKO_04898, Spro_0209, Ent638_3873, ETAE_0137, b3469, PMI3600, EAM_3299)

Regulog: ZntR - Enterobacteriales
Biological process: Zinc resistance
Effector: Zinc ion, (Zn2+)
Regulator family: MerR
